One subsystem of Haiman2020 - Pyruvate Kinase Regulatory Model of Erythrocyte Glycolysis (BioModels MODEL2012150002), a genome-scale metabolic model of an unnamed organism: 5 reactions.

reaction | equation | compartment | EC | gene rule | PMID
pyk_R0_AP catalyzation | H+ + PYK-adp-pep complex ⇌ ATP + PYK (pyk_R0_c) + Pyruvate | cytosol | - | - | -
pyk_R1_AP catalyzation | H+ + PYK-adp-pep-fdp complex (pyk_R1_AP_c) ⇌ ATP + PYK-fdp complex (pyk_R1_c) + Pyruvate | cytosol | - | - | -
pyk_R2_AP catalyzation | H+ + PYK-adp-pep-fdp complex (pyk_R2_AP_c) ⇌ ATP + PYK-fdp complex (pyk_R2_c) + Pyruvate | cytosol | - | - | -
pyk_R3_AP catalyzation | H+ + PYK-adp-pep-fdp complex (pyk_R3_AP_c) ⇌ ATP + PYK-fdp complex (pyk_R3_c) + Pyruvate | cytosol | - | - | -
pyk_R4_AP catalyzation | H+ + PYK-adp-pep-fdp complex (pyk_R4_AP_c) ⇌ ATP + PYK-fdp complex (pyk_R4_c) + Pyruvate | cytosol | - | - | -

Subsystem: PYK catalyzation